Metabolism of other sugars in an organism that the file does not name
Subsystem of OptFlux repository model iFF708, a genome-scale metabolic model of an organism that the file does not name. It holds 4 reactions.

1. Mannitol-1-phosphate 5-dehydrogenase
   NAD(+) + D-mannitol 1-phosphate ⇌ beta-D-fructofuranose 6-phosphate + NADH  (cytosol)

2. Xylulose kinase
   ATP + D-xylulose → ADP + D-xylulose 5-phosphate  (cytosol)

3. Sorbitol dehydrogenase 1
   D-sorbitol + NAD(+) → D-fructose + NADH  (cytosol)

4. Invertase 2
   sucrose → D-fructose + alpha-D-glucose  (extracellular)